MNXR106126: Resistance-Nodulation-Cell Division (RND)

Reaction: hydrogencarbonate [side 1] + S-glutathionyl-ethacrynic-acid [side 1] + dehydroepiandrosterone 3-sulfate [side 2] = hydrogencarbonate [side 2] + S-glutathionyl-ethacrynic-acid [side 2] + dehydroepiandrosterone 3-sulfate [side 1]
Mass and charge balanced. Transport between compartments.
Compounds:
- hydrogencarbonate (MNXM1094693; chebi:17544), CHO3, charge -1, SMILES [H]OC(=O)[O-]
- S-glutathionyl-ethacrynic-acid (MNXM162248; biggM:HC02201), C23H27Cl2N3O9S, charge 0, SMILES C=C(CC)C(=O)C1=C(Cl)C(Cl)=C(OCC(=O)SC[C@H](NC(=O)CC[C@H](N)C(=O)O)C(=O)NCC(=O)O)C=C1
- dehydroepiandrosterone 3-sulfate (MNXM736990; chebi:57905), C19H27O5S, charge -1, SMILES C[C@]12CC[C@H](OS(=O)(=O)[O-])CC1=CC[C@@H]1[C@@H]2CC[C@]2(C)C(=O)CC[C@@H]12
EC numbers: 2.A.60.1.5

The same reaction in each source database:
- BiGG r2229 (Resistance-Nodulation-Cell Division (RND)): Bicarbonate [extracellular] + Dehydroepiandrosterone sulfate [cytosol] + S-glutathionyl-ethacrynic-acid [extracellular] = Bicarbonate [cytosol] + Dehydroepiandrosterone sulfate [extracellular] + S-glutathionyl-ethacrynic-acid [cytosol]
